Therapeutic targeting of glycolysis, lipid and redox metabolism in CSCs
Metabolism-Based Therapeutic Strategies Targeting Cancer Stem Cells. Petra Jagust, et al. Front Pharmacol. 2019;10:203. PMC6438930, F2

Therapeutic targeting of glycolysis, lipid and redox metabolism in CSCs. Metabolic pathways such those involving glucose, lipids and redox balance are potentially targetable in CSCs. (1) Glycolysis. 2-DG represent the most promising therapeutic approach to neutralize highly glycolytic CSCs in combination treatments. (2) Lipid metabolism. 2M14NQ, SSO and the monoclonal antibodies FA6.152 and JC63.1 can block CD36 activity; substances like Etomoxir, Avocatin B or ST136 block fatty acid oxidation (FAO) in the mitochondria; FASN can be inhibited by drugs such as Cerulenin, C75, C93, EGCG, G28UCM, Orlistat, GSK2194069 or GSK837149A; while HMG-CoAR enzyme may be inhibited by either Statins or the combination of Brutieridin plus Melitidin; GTPase prenylation pathway in which mevalonate is involved can be targeted by both Zoledronic acid and GGTL-298; and different steps of the lipid-mediated cell signaling may be blocked with molecules such as S32826, PF8380, Celecoxib, ONOAE-208, Misoprostol, PGE1 and ω-3 PUFAs; finally, targeting of the main enzyme of lipid desaturation route, SCD-1, can be achieved by CAY10556, SC-26196, SSI-4, A939572 or MF-438. (3) Redox metabolism. Antioxidant features of CSCs may be inhibited at different levels including SOD and GPX proteins with Disulfiram and/or ATO, respectively; ROS-induced NRF2 activity can be neutralized by Disulfiram, ATRA, Brusatol, Apigenin and Trigonelline; finally, glutathione synthesis may be inhibited either directly or indirectly by blocking GS or GLS enzymes with BSO or a glutamine analog, and a mixture of Zaprinast with BPTES or 968 compounds, respectively. 2-DG – 2-deoxy-D-glucose, Pyr – pyruvate, LDs – lipid droplets, LPR – lipoprotein receptor, FAs – fatty acids, FASN – fatty acid synthetase, HMG-CoAR – 3-hydroxy-3-methyl-glutaryl-coenzyme A reductase, SCD-1 – stearoyl-CoA desaturase, MUFAs – monounsaturated fatty acids, PUFAs – polyunsaturated fatty acids, FAO – fatty acid oxidation, TCA – tricarbolxylic acid cycle, CPT1 – carnitine palmitoyltransferase I, GTPase – guanosin triphosphatase, I/Q/II/III/IV/V – complexes of the electron transport chain, O2- – superoxide anion, H2O2 – oxygen peroxide, SOD – superoxide dismutase, GPX – glutathione peroxidase, ROS – reactive oxygen species, NRF2 – nuclear factor erythroid 2–related factor 2, GSH – glutathione, Glu – glutamate, Gln – glutamine, GS – glutathione synthase, GLS – glutaminase, 2M14NQ – 2-methylthio-1,4-naphtoquinone, SSO – sulfosuccinimidyl oleate, mAb – monoclonal antibody, EGCG – epigallocatechin gallate, ATRA – all-trans retinoic acid, BSO – L-buthionine-S,R-sulfoximine, ATO – arsenic trioxide.

Automatic matches of the figure's words to Homo sapiens gene names (unchecked): CD36, FAS, GLS
